L-arabinose degradation via L-ribulose in Shewanella baltica (strain OS223)

Class: Carbohydrate degradation

Sub-pathway: D-xylulose 5-phosphate from L-arabinose (bacterial route)
Step 1 of 3: L-arabinose isomerase, gene araA (Sbal223_2140), UniProt B8EEN5, EC 5.3.1.4
  beta-L-arabinopyranose = L-ribulose [RHEA:14821]
  Cofactors: Mn(2+)
  Evidence for the pathway: by sequence model
